Caption: Elucidating the mechanisms underlying bacterial colonisation and anti‐tumour activity. Bacteria target hypoxic tumour microenvironment (TME) through mechanisms including hypoxia‐selective enrichment, chemotaxis and immune evasion. The gut microbiota influences cancer through indirect pathways, such as activating the immune system via molecules like lipopolysaccharides (LPS), inosine and short‐chain fatty acids, which interact with macrophages, T‐cells, B‐cells and dendritic cells. Additionally, bacteria can directly damage tumour cells and regulate their metabolism through interactions with oxygen and nutrients. Created with https://www.biorender.com
Paper: Current status and future perspectives of multi‐modal bacteria‐based cancer therapies. Shuai Fan, et al. Clin Transl Med. 2025 Oct;15(10). PMC12541140, F1
Pathway figure: Elucidating the mechanisms underlying bacterial colonisation and anti‐tumour activity
